Undecaprenyl diphosphate galactose-rhamnose (cpd29728) in ModelSEED biochemistry

BiGG udcpgr

Formed in:
- dTDP-rhamnose + Undecaprenyl diphosphate galactose <=> H+ + dTDP + Undecaprenyl diphosphate galactose-rhamnose (rxn30538)
Consumed in:
- GDP-mannose + Undecaprenyl diphosphate galactose-rhamnose <=> GDP + H+ + Undecaprenyl diphosphate galactose-rhamnose-mannose (rxn30537)